Curated lipid reactions of one Homo sapiens enzyme (SwissLipids):

- 1-acyl-sn-glycero-3-phosphate + Fatty acyl-CoA => CoA + 1,2-diacyl-sn-glycero-3-phosphate [RHEA:19710]
- 1-(9Z-octadecenoyl)-sn-glycero-3-phosphate + (9Z)-octadecenoyl-CoA => CoA + 1,2-di-(9Z-octadecenoyl)-sn-glycero-3-phosphate [RHEA:37132]
- hexadecanoyl-CoA + 1-(9Z-octadecenoyl)-sn-glycero-3-phosphate => 1-(9Z-octadecenoyl)-2-hexadecanoyl-sn-glycero-3-phosphate + CoA [RHEA:37144]
- heptadecanoyl-CoA + 1-(9Z-octadecenoyl)-sn-glycero-3-phosphate => CoA + 1-(9Z-octadecenoyl)-2-heptadecanoyl-sn-glycero-3-phosphate [RHEA:37156]
- 1-(9Z-octadecenoyl)-sn-glycero-3-phosphate + (9Z,12Z)-octadecadienoyl-CoA => CoA + 1-(9Z-octadecenoyl)-2-(9Z,12Z-octadecadienoyl)-sn-glycero-3-phosphate [RHEA:37160]
- tetradecanoyl-CoA + 1-(9Z-octadecenoyl)-sn-glycero-3-phosphate => 1-(9Z-octadecenoyl)-2-tetradecanoyl-sn-glycero-3-phosphate + CoA [RHEA:37172]
- 1-(9Z-octadecenoyl)-sn-glycero-3-phosphate + pentadecanoyl-CoA => CoA + 1-(9Z-octadecenoyl)-2-pentadecanoyl-sn-glycero-3-phosphate [RHEA:37176]
- (9Z)-octadecenoyl-CoA + 1-hexadecanoyl-sn-glycero-3-phosphate => CoA + 1-hexadecanoyl-2-(9Z-octadecenoyl)-sn-glycero-3-phosphate [RHEA:33188]
- 1-tetradecanoyl-sn-glycero-3-phosphate + (9Z)-octadecenoyl-CoA => CoA + 1-tetradecanoyl-2-(9Z-octadecenoyl)-sn-glycero-3-phosphate [RHEA:37188]
- (9Z)-octadecenoyl-CoA + 1-(9Z,12Z,15Z-octadecatrienoyl)-sn-glycero-3-phosphate => 1-(9Z,12Z,15Z-octadecatrienoyl)-2-(9Z-octadecenoyl)-sn-glycero-3-phosphate + CoA [RHEA:37140]
- (9Z)-octadecenoyl-CoA + 1-(6Z,9Z,12Z-octadecatrienoyl)-sn-glycero-3-phosphate => CoA + 1-(6Z,9Z,12Z-octadecatrienoyl)-2-(9Z-octadecenoyl)-sn-glycero-3-phosphate [RHEA:37180]
- 1-eicosanoyl-sn-glycero-3-phosphate + (9Z)-octadecenoyl-CoA => 1-eicosanoyl-2-(9Z-octadecenoyl)-sn-glycero-3-phosphate + CoA [RHEA:37184]
- 1-hexadecanoyl-sn-glycero-3-phosphate + octadecanoyl-CoA => CoA + 1-hexadecanoyl-2-octadecanoyl-sn-glycero-3-phosphate [RHEA:35908]
- 1-hexadecanoyl-sn-glycero-3-phosphate + (5Z,8Z,11Z,14Z)-eicosatetraenoyl-CoA => CoA + 1-hexadecanoyl-2-(5Z,8Z,11Z,14Z-eicosatetraenoyl)-sn-glycero-3-phosphate [RHEA:35916]
- 1-hexadecanoyl-sn-glycero-3-phosphate + hexadecanoyl-CoA => 1,2-dihexadecanoyl-sn-glycero-3-phosphate + CoA [RHEA:35904]
- 1-hexadecanoyl-sn-glycero-3-phosphate + tetradecanoyl-CoA => CoA + 1-hexadecanoyl-2-tetradecanoyl-sn-glycero-3-phosphate [RHEA:35900]
- (11Z)-octadecenoyl-CoA + 1-(9Z-octadecenoyl)-sn-glycero-3-phosphate => 1-(9Z-octadecenoyl)-2-(11Z-octadecenoyl)-sn-glycero-3-phosphate + CoA [RHEA:37604]

Name of this entry: AGPAT2 (1-acyl-sn-glycerol-3-phosphate acyltransferase beta, O15120), Homo sapiens.